Expression of suicide genes in T lymphocytes
Genetic modification of human T lymphocytes for the treatment of hematologic malignancies. Valentina Hoyos, et al. Haematologica. 2012 Nov;97(11):1622-1631. PMC3487433, F1

Expression of suicide genes in T lymphocytes. The figure illustrates the two suicide systems that have been tested in clinical trials. (A) HSV-tk is an enzyme that phosphorylates specific nucleoside analogs (gancyclovir) to nucleoside monophosphate. A second cellular kinase phosphorylates this product into nucleoside triphosphate, a molecule that inhibits DNA synthesis and therefore leads to death of dividing cells. (B) Caspase-9 is a key player in the mitochondrial apoptosis pathway. This molecule dimerizes upon binding with apaf1 and leads to cleavage of the effector caspases 3, 6 and 7. (C) The inducible caspase-9 (iC9) is a fusion protein in which the native CARD domain has been replaced by an FKBP12 domain that dimerizes in the presence of a specific chemical inducer of dimerization (CID).

Possible Homo sapiens genes, matched automatically to the figure's text: CASP2, CASP4, CASP14, CASP8, CASP5, CASP10, CASP12, C9, FKBP1A, CASP7, CASP1, CASP3, CASP6, APAF1, CASP9
